proline biosynthesis I

Organism: Homo sapiens
Source: HumanCyc (Pathway Commons 12) PROSYN-PWY

PMID: 2722838

Steps in order:

1. L-glutamate + ATP → L-glutamate-5-phosphate + ADP
Inputs: glt + ATP
Outputs: L-glutamate-5-phosphate + ADP
Compartment: cytosol
Enzyme or catalyst: GK (ALDH18A1) [mitochondrion] (EC 2.7.2.11)
Where:
  L-glutamate-5-phosphate = L-gamma-glutamyl phosphate
PMID: 10037775, 8761662
Next: step 2

2. L-glutamate-5-phosphate + NADPH + H+ → L-glutamate gamma-semialdehyde + NADP+ + phosphate
Inputs: NADPH + L-glutamate-5-phosphate + H+
Outputs: L-glutamate gamma-semialdehyde + NADP+ + phosphate
Compartment: cytosol
Enzyme or catalyst: GK (ALDH18A1) [mitochondrion] (EC 1.2.1.41)
Where:
  L-glutamate gamma-semialdehyde = L-glutamic 5-semialdehyde
PMID: 8761662, 8921385, 10037775
Next: step 3

3. L-glutamate gamma-semialdehyde ↔ (S)-1-pyrroline-5-carboxylate + H2O + H+
Inputs: L-glutamate gamma-semialdehyde
Outputs: (S)-1-pyrroline-5-carboxylate + H+ + H2O
Compartment: cytosol
Next: step 4

4. (S)-1-pyrroline-5-carboxylate + NAD(P)H + 2 H+ → L-proline + NAD(P)+
The enzyme can accept both NADH and NADPH, but its affinity to NADPH is 15-fold higher than its affinity to NADH. In addition, its affinity to (S)-1-pyrroline-5-carboxylate is 5-10 fold higher when NADPH is the cofactor than when NADH is the cofactor. Paradoxically, the reaction rate is about 10 fold faster when NADH is used. The Km values provided are for the enzyme with an NADPH cofactor. NADP+ inhibits the enzyme by competing with the nucleotide cofactor (PMID 2722838).
Inputs: NAD(P)H + (S)-1-pyrroline-5-carboxylate + 2 H+
Outputs: pro + NAD(P)+
Compartment: cytosol
Enzyme or catalyst: pyrroline 5-carboxylate reductase isoform (PYCR2) | P5CR 3 (PYCR3) | P5CR 1 (PYCR1) | P5CR 1; inhibited by NADP+ (EC 1.5.1.2)
Where:
  P5CR 1 = complex of 10 P5CR 1 (PYCR1)
PMID: 2722838

Members (4): ALDH18A1, PYCR1, PYCR2, PYCR3